AMP biosynthesis via salvage pathway in Elusimicrobium minutum (strain Pei191)

Class: Purine metabolism

Sub-pathway: AMP from ADP
Step 1 of 1: Adenylate kinase, gene adk (Emin_1398), UniProt B2KEK1, EC 2.7.4.3
  AMP + ATP = 2 ADP [RHEA:12973]
  Location: Cytoplasm
  Evidence for the pathway: by sequence model
